Relations of Homo sapiens CCDC86 in Comparative Toxicogenomics Database, through Pathway Commons
Gene-to-gene relations here were derived automatically, often by joining two papers through a shared chemical. They need not mean that one gene acts on the other.

CCDC86 has its expression controlled by FGF2 [PMID 37664457]; PIK3CA [PMID 20453058].
CCDC86 has its state changed by OGA.
CCDC86 is affected by (-)-epigallocatechin 3-gallate [PMID 22079256]; 17beta-estradiol [PMID 23019147, 31614463]; AM-251 [PMID 16500647]; Arsenic Trioxide [PMID 20458559]; FR900359 [PMID 37730182]; N(alpha)-methyl-L-tryptophan [PMID 31054353]; acrolein [PMID 32699268]; aflatoxin B1 [PMID 19770486, 22100608, 27153756]; alpha-pinene [PMID 32699268]; aristolochic acid A [PMID 33212167]; beauvericin [PMID 29203277]; benzo[a]pyrene [PMID 19770486, 20106945, 27901495, 30157460]; bis(2-chloroethyl) sulfide [PMID 19845377]; caffeine [PMID 35688186]; chloropicrin [PMID 26352163]; cisplatin [PMID 27594783]; coumarin [PMID 35688186]; cyclosporin A [PMID 19770486, 20106945]; cylindrospermopsin [PMID 24921660]; dexamethasone [PMID 12782123]; disodium selenite [PMID 18175754]; doxorubicin [PMID 29803840]; enzyme inhibitor [PMID 23301498]; genistein [PMID 23019147]; hydrogen peroxide [PMID 20044591].
CCDC86 is affected by isotretinoin [PMID 20436886]; leflunomide [PMID 28988120]; ozone [PMID 32699268]; paracetamol [PMID 21420995]; potassium chromate [PMID 22079256]; ribonucleotide; silicon dioxide [PMID 25895662]; sodium arsenite [PMID 34032870]; sunitinib [PMID 31533062]; tamoxifen [PMID 14699072]; tert-butyl hydroperoxide [PMID 15336504]; urethane [PMID 28818685]; valproic acid [PMID 23179753, 25979313]; volatile organic compound [PMID 32699268].